FAD-dependent oxidoreductase (pauB4, PA5309)

Organism: Pseudomonas aeruginosa PAO1
Location: Cytoplasmic
General function: polyamine catabolic process, oxidation-reduction process
Specific function: oxidoreductase activity